# Hypoplasia of eye
Organism: Homo sapiens
Source: DisGeNet, disease

Members (3):
1. MFRP, PRSS56, TMEM98